Level of organisation: Cellular
Cell type: thyroid follicular cell
Organ: thyroid gland
Component: process thyroid hormone generation (GO:0006590), object thyroid hormone (CHEBI:60311), action decreased
Upstream events: Thyroperoxidase, Inhibition; Decrease of Thyroidal iodide; Inhibition, Na+/I- symporter (NIS); Inhibition, Pendrin; Inhibition, Dual oxidase; Increase, Oxidative Stress
Downstream events: Thyroxine (T4) in serum, Decreased; Impairment, Learning and memory; Reduced levels of BDNF; Decrease of GABAergic interneurons; Increased, Serum creatinine; Reduction, Plasma 17beta-estradiol concentrations
Taxa (evidence): rat (high), human (high), Xenopus laevis (moderate), zebrafish (high), fathead minnow (moderate), Sus scrofa (high)
Life stages: All life stages (high)
Sex: Male (high), Female (high)

Name: Thyroid hormone synthesis, Decreased
Key event 277, AOP-Wiki

Part of:
- Inhibition of Thyroperoxidase and Subsequent Adverse Neurodevelopmental Outcomes in Mammals (AOP 42, as key event)
- Inhibition of Na+/I- symporter (NIS) leads to learning and memory impairment (AOP 54, as key event)
- XX Inhibition of Sodium Iodide Symporter and Subsequent Adverse Neurodevelopmental Outcomes in Mammals (AOP 65, as key event)
- Inhibition of iodide pump activity leading to follicular cell adenomas and carcinomas (in rat and mouse) (AOP 110, as key event)
- Inhibition of thyroid peroxidase leading to follicular cell adenomas and carcinomas (in rat and mouse) (AOP 119, as key event)
- Kidney dysfunction by decreased thyroid hormone (AOP 128, as molecular initiating event)
- Sodium Iodide Symporter (NIS) Inhibition and Subsequent Adverse Neurodevelopmental Outcomes in Mammals (AOP 134, as key event)
- Thyroperoxidase inhibition leading to increased mortality via reduced anterior swim bladder inflation (AOP 159, as key event)
- Thyroperoxidase inhibition leading to altered amphibian metamorphosis (AOP 175, as key event)
- Sodium Iodide Symporter (NIS) Inhibition leading to altered amphibian metamorphosis (AOP 176, as key event)
- Iodotyrosine deiodinase (IYD) inhibition leading to altered amphibian metamorphosis (AOP 188, as key event)
- Pendrin inhibition leading to altered amphibian metamorphosis (AOP 192, as key event)
- Dual oxidase (DUOX) inhibition leading to altered amphibian metamorphosis (AOP 193, as key event)
- Inhibition of thyroid peroxidase leading to impaired fertility in fish (AOP 271, as key event)
- Thyroperoxidase inhibition leading to altered visual function via altered retinal layer structure (AOP 363, as key event)
- Thyroperoxidase inhibition leading to altered visual function via decreased eye size (AOP 364, as key event)
- Thyroperoxidase inhibition leading to altered visual function via altered photoreceptor patterning (AOP 365, as key event)
- Thyroid peroxidase (TPO) inhibition leads to periventricular heterotopia formation in the developing rat brain (AOP 402, as key event)
- Succinate dehydrogenase inhibition leading to increased insulin resistance through reduction in circulating thyroxine (AOP 457, as key event)
- AhR activation in the thyroid leading to Subsequent Adverse Neurodevelopmental Outcomes in Mammals (AOP 459, as key event)
- Thyroid Peroxidase Inhibition Leading to Reduced, Swimming Performance via Hypomyelination (AOP 605, as key event)

How it works:
The thyroid hormones (TH), triiodothyronine (T3) and thyroxine (T4) are thyrosine-based hormones. Synthesis of THs is regulated by thyroid-stimulating hormone (TSH) binding to its receptor and thyroidal availability of iodine via the sodium iodide symporter (NIS). Other proteins contributing to TH production in the thyroid gland, including thyroperoxidase (TPO), dual oxidase enzymes (DUOX), and the transport protein pendrin are also necessary for iodothyronine production (Zoeller et al., 2007).
The production of THs in the thyroid gland and resulting serum concentrations are controlled by a negatively regulated feedback mechanism. Decreased T4 and T3 serum concentrations activates the hypothalamus-pituitary-thyroid (HPT) axis which upregulates thyroid-stimulating hormone (TSH) that acts to increase production of additional THs (Zoeller and Tan, 2007). This regulatory system includes: 1) the hypothalamic secretion of the thyrotropin-releasing hormone (TRH); 2) the thyroid-stimulating hormone (TSH) secretion from the anterior pituitary; 3) hormonal transport by the plasma binding proteins; 4) cellular uptake mechanisms at the tissue level; 5) intracellular control of TH concentrations by deiodinating mechanisms; 6) transcriptional function of the nuclear TH receptor; and 7) in the fetus, the transplacental passage of T4 and T3 (Zoeller et al., 2007).
TRH and the TSH primarily regulate the production of T4, often considered a “pro-hormone,” and to a lesser extent of T3, the transcriptionally active TH. Most of the hormone released from the thyroid gland into circulation is in the form of T4, while peripheral deiodination of T4 is responsible for the majority of circulating T3. Outer ring deiodination of T4 to T3 is catalyzed by the deiodinases 1 and 2 (DIO1 and DIO2), with DIO1 expressed mainly in liver and kidney, and DIO2 expressed in several tissues including the brain (Bianco et al., 2006). Conversion of T4 to T3 takes place mainly in the liver and kidney, but also in other target organs such as in the brain, the anterior pituitary, brown adipose tissue, thyroid and skeletal muscle (Gereben et al., 2008; Larsen, 2009).
In mammals, most evidence for the ontogeny of TH synthesis comes from measurements of serum hormone concentrations. And, importantly, the impact of xenobiotics on fetal hormones must include the influence of the maternal compartment since a majority of fetal THs are derived from maternal blood early in fetal life, with a transition during mid-late gestation to fetal production of THs that is still supplemented by maternal THs. In humans, THs can be found in the fetus as early as gestational weeks 10-12, and concentations rise continuously until birth. At term, fetal T4 is similar to maternal levels, but T3 remains 2-3 fold lower than maternal levels. In rats, THs can be detected in the fetus as early as the second gestational week, but fetal synthesis does not start until gestational day 17 with birth at gestational day 22-23. Maternal THs continue to supplement fetal production until parturition. (see Howdeshell, 2002; Santisteban and Bernal, 2005 for review). Due to the maternal factor, the life stage specific impact of TPO inhibition after exposure to environmental chemicals is complex (Ramhoj et al., 2022).
Decreased TH synthesis in the thyroid gland may result from several possible molecular-initiating events (MIEs) including: 1) Disruption of key catalytic enzymes or cofactors needed for TH synthesis, including TPO, NIS, or dietary iodine insufficiency. Theoretically, decreased synthesis of Tg could also affect TH production (Kessler et al., 2008; Yi et al., 1997). Mutations in genes that encode requisite proteins in the thyroid may also lead to impaired TH synthesis, including mutations in pendrin associated with Pendred Syndrome (Dossena et al., 2011), mutations in TPO and Tg (Huang and Jap 2015), and mutations in NIS (Spitzweg and Morris, 2010). 2) Decreased TH synthesis in cases of clinical hypothyroidism may be due to Hashimoto's thyroiditis or other forms of thyroiditis, or physical destruction of the thyroid gland as in radioablation or surgical treatment of thyroid lymphoma. 3) It is possible that TH synthesis may also be reduced subsequent to disruption of the negative feedback mechanism governing TH homeostasis, e.g. pituitary gland dysfunction may result in a decreased TSH signal with concomitant T3 and T4 decreases. 4) More rarely, hypothalamic dysfunction can result in decreased TH synthesis.
Increased fetal TH levels are also possible. Maternal Graves disease, which results in fetal thyrotoxicosis (hyperthyroidism and increased serum T4 levels), has been successfully treated by maternal administration of TPO inhibitors (c.f., Sato et al., 2014).
It should be noted that different species and different life stages store different amounts of TH precursors and iodine within the thyroid gland. Thus, decreased TH synthesis via transient iodine insufficiency or inhibition of TPO may not affect TH release from the thyroid gland until depletion of stored iodinated Tg. Adult humans may store sufficient Tg-DIT residues to serve for several months to a year of TH demand (Greer et al., 2002; Zoeller, 2004). Neonates and infants have a much more limited supply of less than a week.
While the TH system is highly conserved across vertebrates, there are some taxon-specific considerations.
Zebrafish and fathead minnows are oviparous fish species in which maternal THs are transferred to the eggs and regulate early embryonic developmental processes during external (versus intra-uterine in mammals) development (Power et al., 2001; Campinho et al., 2014; Ruuskanen and Hsu, 2018) until embryonic TH synthesis is initiated. Maternal transfer of THs to the eggs has been demonstrated in zebrafish (Walpita et al., 2007; Chang et al., 2012) and fathead minnows (Crane et al., 2004; Nelson et al., 2016).
Decreases in TH synthesis can only occur after initiation of embryonic TH synthesis. The components of the TH system responsible for TH synthesis are highly conserved across vertebrates and therefore interference with the same molecular targets compared to mammals can lead to decreased TH synthesis (TPO, NIS, etc.) in fish. Endogenous transcription profiles of thyroid-related genes in zebrafish and fathead minnow showed that mRNA coding for these genes is also maternally transferred and increasing expression of most transcripts during hatching and embryo-larval transition indicates a fully functional HPT axis in larvae (Vergauwen et al., 2018). Although the HPT axis is highly conserved, there are some differences between fish and mammals (Blanton and Specker, 2007; Deal and Volkoff, 2020). For example, in fish, corticotropin releasing hormone (CRH) often plays a more important role in regulating thyrotropin (TSH) secretion by the pituitary and thus TH synthesis compared to TSH-releasing hormone (TRH). Also, in most fish species thyroid follicles are more diffusely located in the pharyngeal region rather than encapsulated in a gland.

How it is measured or detected:
Decreased TH synthesis is often implied by measurement of TPO and NIS inhibition measured clinically and in laboratory models as these enzymes are essential for TH synthesis. Rarely is decreased TH synthesis measured directly, but rather the impact of chemicals on the quantity of T4 produced in the thyroid gland, or the amount of T4 present in serum is used as a marker of decreased T4 release from the thyroid gland (e.g., Romaldini et al., 1988). Methods used to assess TH synthesis include, incorporation of radiolabeled tracer compounds, radioimmunoassay, ELISA, and analytical detection.
Recently, amphibian thyroid explant cultures have been used to demonstrate direct effects of chemicals on TH synthesis, as this model contains all necessary synthesis enzymes including TPO and NIS (Hornung et al., 2010). For this work THs was measured by HPLC/ICP-mass spectometry. Decreased TH synthesis and release, using T4 release as the endpoint, has been shown for thiouracil antihyperthyroidism drugs including MMI, PTU, and the NIS inhibitor perchlorate (Hornung et al., 2010).
Techniques for in vivo analysis of TH system disruption among other drug-related effects in fish were reviewed by Raldua and Piña (2014). TIQDT (Thyroxine-immunofluorescence quantitative disruption test) is a method that provides an immunofluorescent based estimate of thyroxine in the gland of zebrafish (Raldua and Babin, 2009; Thienpont et al., 2011; Jomaa et al., 2014; Rehberger et al., 2018). Thienpont used this method with ~25 xenobiotics (e.g., amitrole, perchlorate, methimazole, PTU, DDT, PCBs). The method detected changes for all chemicals known to directly impact TH synthesis in the thyroid gland (e.g., NIS and TPO inhibitors), but not those that upregulate hepatic catabolism of T4. Rehberger et al. (2018) updated the method to enable simultaneous semi-quantitative visualization of intrafollicular T3 and T4 levels. Most often, whole body TH level measurements in fish early life stages are used as indirect evidence of decreased TH synthesis (Nelson et al., 2016; Stinckens et al., 2016; Stinckens et al., 2020). Analytical determination of TH levels by LC-MS is becoming increasingly available (Hornung et al., 2015).
More recently, transgenic zebrafish with fluorescent thyroid follicles are being used to visualize the compensatory proliferation of the thyroid follicles following inhibition of TH synthesis among others (Opitz et al., 2012).

Taxonomic applicability:
Taxonomic: This KE is plausibly applicable across vertebrates. Decreased TH synthesis resulting from TPO or NIS inhibition is conserved across vertebrate taxa, with in vivo evidence from humans, rats, amphibians, some fish species, and birds, and in vitro evidence from rat and porcine microsomes. Indeed, TPO and NIS mutations result in congenital hypothyroidism in humans (Bakker et al., 2000; Spitzweg and Morris, 2010), demonstrating the essentiality of TPO and NIS function toward maintaining euthyroid status. Though decreased serum T4 is used as a surrogate measure to indicate chemical-mediated decreases in TH synthesis, clinical and veterinary management of hyperthyroidism and Graves’ disease using propylthiouracil and methimazole, known to decrease TH synthesis, indicates strong evidence for chemical inhibition of TPO (Zoeller and Crofton, 2005).
Life stage: Applicability to certain life stages may depend on the species and their dependence on maternally transferred THs during the earliest phases of development. The earliest life stages of teleost fish (e.g., fathead minnow, zebrafish) rely on maternally transferred THs to regulate certain developmental processes until embryonic TH synthesis is active (Power et al., 2001). In externally developing fish species, decreases in TH synthesis can only occur after initiation of embryonic TH synthesis. In zebrafish, Opitz et al. (2011) showed the formation of a first thyroid follicle at 55 hours post fertilization (hpf), Chang et al. (2012) showed a first significant TH increase at 120 hpf and Walter et al. (2019) showed clear TH production already at 72 hpf but did not analyse time points between 24 and 72 hpf. TPO inhibition in a homozygous knockout line abolished the T4 production in thyroid follicles of mutant zebrafish with phenotypic abnormalities occurring from 20 dpf onwards but not before 10 dpf (Fang et al., 2022). Therefore, it is still uncertain when exactly embryonic TH synthesis is activated and thus when exactly this process becomes sensitive to disruption. In fathead minnows, a significant increase of whole body TH levels was already observed between 1 and 2 dpf, which corresponds to the appearance of the thyroid anlage at 35 hpf prior to the first observation of thyroid follicles at 58 hpf (Wabuke-Bunoti and Firling, 1983). It currently remains unclear when exactly embryonic TH production is initiated in zebrafish.
Sex: The KE is plausibly applicable to both sexes. THs are essential in both sexes and the components of the HPT-axis are identical in both sexes. There can however be sex-dependent differences in the sensitivity to the disruption of TH levels and the magnitude of the response. In humans, females appear more susceptible to hypothyroidism compared to males when exposed to certain halogenated chemicals (Hernandez‐Mariano et al., 2017; Webster et al., 2014). In adult zebrafish, Liu et al. (2019) showed sex-dependent changes in TH levels and mRNA expression of regulatory genes including corticotropin releasing hormone (crh), thyroid stimulating hormone (tsh) and deiodinase 2 after exposure to organophosphate flame retardants. The underlying mechanism of any sex-related differences remains unclear.

References:
Bakker B, Bikker H, Vulsma T, de Randamie JS, Wiedijk BM, De Vijlder JJ. 2000. Two decades of screening for congenital hypothyroidism in The Netherlands: TPO gene mutations in total iodide organification defects (an update). The Journal of clinical endocrinology and metabolism. 85:3708-3712.
Bianco AC, Kim BW. (2006). Deiodinases: implications of the local control of thyroid hormone action. J Clin Invest. 116: 2571–2579.
Blanton ML, Specker JL. 2007. The hypothalamic-pituitary-thyroid (hpt) axis in fish and its role in fish development and reproduction. Crit Rev Toxicol. 37(1-2):97-115.
Campinho MA, Saraiva J, Florindo C, Power DM. 2014. Maternal thyroid hormones are essential for neural development in zebrafish. Molecular Endocrinology. 28(7):1136-1149.
Chang J, Wang M, Gui W, Zhao Y, Yu L, Zhu G. 2012. Changes in thyroid hormone levels during zebrafish development. Zoological Science. 29(3):181-184.
Crane HM, Pickford DB, Hutchinson TH, Brown JA. 2004. Developmental changes of thyroid hormones in the fathead minnow, pimephales promelas. General and Comparative Endocrinology. 139(1):55-60.
Deal CK, Volkoff H. 2020. The role of the thyroid axis in fish. Frontiers in Endocrinology. 11.
Dossena S, Nofziger C, Brownstein Z, Kanaan M, Avraham KB, Paulmichl M. (2011). Functional characterization of pendrin mutations found in the Israeli and Palestinian populations. Cell Physiol Biochem. 28: 477-484.Gereben B, Zavacki AM, Ribich S, Kim BW, Huang SA, Simonides WS, Zeöld A, Bianco AC. (2008). Cellular and molecular basis of deiodinase-regulated thyroid hormone signalling. Endocr Rev. 29:898–938.
Fang, Y., Wan, J. P., Zhang, R. J., Sun, F., Yang, L., Zhao, S. X., Dong, M., & Song, H. D. (2022). Tpo knockout in zebrafish partially recapitulates clinical manifestations of congenital hypothyroidism and reveals the involvement of TH in proper development of glucose homeostasis. General and Comparative Endocrinology, 323–324. https://doi.org/10.1016/j.ygcen.2022.114033
Gereben B, Zeöld A, Dentice M, Salvatore D, Bianco AC. Activation and inactivation of thyroid hormone by deiodinases: local action with general consequences. Cell Mol Life Sci. 2008 Feb;65(4):570-90
Greer MA, Goodman G, Pleus RC, Greer SE. Health effects assessment for environmental perchlorate contamination: the dose response for inhibition of thyroidal radioiodine uptake in humans. Environ Health Perspect. 2002. 110:927-937.
Hernandez-Mariano JA, Torres-Sanchez L, Bassol-Mayagoitia S, Escamilla-Nunez M, Cebrian ME, Villeda-Gutierrez EA, Lopez-Rodriguez G, Felix-Arellano EE, Blanco-Munoz J. 2017. Effect of exposure to p,p '-dde during the first half of pregnancy in the maternal thyroid profile of female residents in a mexican floriculture area. Environmental Research. 156:597-604.
Hornung MW, Degitz SJ, Korte LM, Olson JM, Kosian PA, Linnum AL, Tietge JE. 2010. Inhibition of thyroid hormone release from cultured amphibian thyroid glands by methimazole, 6-propylthiouracil, and perchlorate. Toxicol Sci 118:42-51.
Hornung MW, Kosian PA, Haselman JT, Korte JJ, Challis K, Macherla C, Nevalainen E, Degitz SJ. 2015. In vitro, ex vivo, and in vivo determination of thyroid hormone modulating activity of benzothiazoles. Toxicological Sciences. 146(2):254-264.
Howdeshell KL. 2002. A model of the development of the brain as a construct of the thyroid system. Environ Health Perspect. 110 Suppl 3:337-48.
Huang CJ and Jap TS. 2015. A systematic review of genetic studies of thyroid disorders in Taiwan. J Chin Med Assoc. 78: 145-153.
Jomaa B, Hermsen SAB, Kessels MY, van den Berg JHJ, Peijnenburg AACM, Aarts JMMJG, Piersma AH, Rietjens IMCM. 2014. Developmental toxicity of thyroid-active compounds in a zebrafish embryotoxicity test. Altex-Alternatives to Animal Experimentation. 31(3):303-317.
Kessler J, Obinger C, Eales G. Factors influencing the study of peroxidase-generated iodine species and implications for thyroglobulin synthesis. Thyroid. 2008 Jul;18(7):769-74. doi: 10.1089/thy.2007.0310
Larsen PR. (2009). Type 2 iodothyronine deiodinase in human skeletal muscle: new insights into its physiological role and regulation. J Clin Endocrinol Metab. 94:1893-1895.
Liu XS, Cai Y, Wang Y, Xu SH, Ji K, Choi K. 2019. Effects of tris(1,3-dichloro-2-propyl) phosphate (tdcpp) and triphenyl phosphate (tpp) on sex-dependent alterations of thyroid hormones in adult zebrafish. Ecotoxicology and Environmental Safety. 170:25-32.
Nelson K, Schroeder A, Ankley G, Blackwell B, Blanksma C, Degitz S, Flynn K, Jensen K, Johnson R, Kahl M et al. 2016. Impaired anterior swim bladder inflation following exposure to the thyroid peroxidase inhibitor 2-mercaptobenzothiazole part i: Fathead minnow. Aquatic Toxicology. 173:192-203.
Opitz R, Maquet E, Huisken J, Antonica F, Trubiroha A, Pottier G, Janssens V, Costagliola S. 2012. Transgenic zebrafish illuminate the dynamics of thyroid morphogenesis and its relationship to cardiovascular development. Developmental Biology. 372(2):203-216.
Opitz R, Maquet E, Zoenen M, Dadhich R, Costagliola S. 2011. Tsh receptor function is required for normal thyroid differentiation in zebrafish. Molecular Endocrinology. 25(9):1579-1599.
Power DM, Llewellyn L, Faustino M, Nowell MA, Bjornsson BT, Einarsdottir IE, Canario AV, Sweeney GE. 2001. Thyroid hormones in growth and development of fish. Comp Biochem Physiol C Toxicol Pharmacol. 130(4):447-459.
Raldua D, Babin PJ. 2009. Simple, rapid zebrafish larva bioassay for assessing the potential of chemical pollutants and drugs to disrupt thyroid gland function. Environmental Science & Technology. 43(17):6844-6850.
Raldua D, Pina B. 2014. In vivo zebrafish assays for analyzing drug toxicity. Expert Opinion on Drug Metabolism & Toxicology. 10(5):685-697.
Ramhoj, L., Svingen, T., Fradrich, C., Rijntjes, E., Wirth, E.K., Pedersen, K., Kohrle, J., Axelstad, M., 2022. Perinatal exposure to the thyroperoxidase inhibitors methimazole and amitrole perturbs thyroid hormone system signaling and alters motor activity in rat offspring. Toxicology Letters 354, 44-55.
Rehberger K, Baumann L, Hecker M, Braunbeck T. 2018. Intrafollicular thyroid hormone staining in whole-mount zebrafish (danio rerio) embryos for the detection of thyroid hormone synthesis disruption. Fish Physiology and Biochemistry. 44(3):997-1010.
Romaldini JH, Farah CS, Werner RS, Dall'Antonia Júnior RP, Camargo RS. 1988. "In vitro" study on release of cyclic AMP and thyroid hormone in autonomously functioning thyroid nodules. Horm Metab Res.20:510-2.
Ruuskanen S, Hsu BY. 2018. Maternal thyroid hormones: An unexplored mechanism underlying maternal effects in an ecological framework. Physiological and Biochemical Zoology. 91(3):904-916.
Santisteban P, Bernal J. Thyroid development and effect on the nervous system. Rev Endocr Metab Disord. 2005 Aug;6(3):217-28.
Spitzweg C, Morris JC. 2010. Genetics and phenomics of hypothyroidism and goiter due to NIS mutations. Molecular and cellular endocrinology. 322:56-63.
Stinckens E, Vergauwen L, Blackwell BR, Anldey GT, Villeneuve DL, Knapen D. 2020. Effect of thyroperoxidase and deiodinase inhibition on anterior swim bladder inflation in the zebrafish. Environmental Science & Technology. 54(10):6213-6223.
Stinckens E, Vergauwen L, Schroeder A, Maho W, Blackwell B, Witters H, Blust R, Ankley G, Covaci A, Villeneuve D et al. 2016. Impaired anterior swim bladder inflation following exposure to the thyroid peroxidase inhibitor 2-mercaptobenzothiazole part ii: Zebrafish. Aquatic Toxicology. 173:204-217.
Thienpont B, Tingaud-Sequeira A, Prats E, Barata C, Babin PJ, Raldúa D. Zebrafish eleutheroembryos provide a suitable vertebrate model for screening chemicals that impair thyroid hormone synthesis. Environ Sci Technol. 2011. 45(17):7525-32.
Vergauwen L, Cavallin JE, Ankley GT, Bars C, Gabriels IJ, Michiels EDG, Fitzpatrick KR, Periz-Stanacev J, Randolph EC, Robinson SL et al. 2018. Gene transcription ontogeny of hypothalamic-pituitary-thyroid axis development in early-life stage fathead minnow and zebrafish. General and Comparative Endocrinology. 266:87-100.
Wabukebunoti MAN, Firling CE. 1983. The prehatching development of the thyroid-gland of the fathead minnow, pimephales-promelas (rafinesque). General and Comparative Endocrinology. 49(2):320-331.
Walpita CN, Van der Geyten S, Rurangwa E, Darras VM. 2007. The effect of 3,5,3'-triiodothyronine supplementation on zebrafish (danio rerio) embryonic development and expression of iodothyronine deiodinases and thyroid hormone receptors. Gen Comp Endocrinol. 152(2-3):206-214.
Walter KM, Miller GW, Chen XP, Yaghoobi B, Puschner B, Lein PJ. 2019. Effects of thyroid hormone disruption on the ontogenetic expression of thyroid hormone signaling genes in developing zebrafish (danio rerio). General and Comparative Endocrinology. 272:20-32.
Webster GM, Venners SA, Mattman A, Martin JW. 2014. Associations between perfluoroalkyl acids (pfass) and maternal thyroid hormones in early pregnancy: A population-based cohort study. Environmental Research. 133:338-347.
Yi X, Yamamoto K, Shu L, Katoh R, Kawaoi A. Effects of Propyithiouracil (PTU) Administration on the Synthesis and Secretion of Thyroglobulin in the Rat Thyroid Gland: A Quantitative Immuno-electron Microscopic Study Using Immunogold Technique. Endocr Pathol. 1997 Winter;8(4):315-325.
Zoeller RT, Crofton KM. 2005. Mode of action: developmental thyroid hormone insufficiency--neurological abnormalities resulting from exposure to propylthiouracil. Crit Rev Toxicol. 35:771-81
Zoeller RT, Tan SW, Tyl RW. 2007. General background on the hypothalamic-pituitary-thyroid (HPT) axis. Critical reviews in toxicology. 37:11-53.
Zoeller RT. Interspecies differences in susceptibility to perturbation of thyroid hormone homeostasis requires a definition of "sensitivity" that is informative for risk analysis. Regul Toxicol Pharmacol. 2004 Dec;40(3):380.